Relations of Homo sapiens HYAL3 in Comparative Toxicogenomics Database, through Pathway Commons
Gene-to-gene relations here were derived automatically, often by joining two papers through a shared chemical. They need not mean that one gene acts on the other.

HYAL3 has its expression controlled by PPARA [PMID 19710929].
HYAL3 is affected by Lactic Acid [PMID 30851411]; Resveratrol [PMID 23557933]; aflatoxin B1 [PMID 27153756]; aristolochic acid A [PMID 33212167]; bathocuproine disulfonic acid [PMID 15477007]; bisphenol A [PMID 31601247]; butanal [PMID 26079696]; cisplatin [PMID 27392435]; copper(II) sulfate [PMID 19549813]; fulvestrant [PMID 31601247]; hydrogen peroxide [PMID 20044591]; iron dichloride [PMID 35984750]; pirinixic acid [PMID 19710929]; pyrrolidine dithiocarbamate [PMID 15477007]; sodium arsenite [PMID 34032870]; sunitinib [PMID 31533062]; temozolomide [PMID 31758290].